DYRK2 (dual-specificity tyrosine-(Y)-phosphorylation regulated kinase 2)
Signalling relations curated in SPIKE. Organism: Homo sapiens.

Downstream: DYRK2 activates (+) TP53 by phosphorylation. DYRK2 as a novel Ser46 kinase Taira, N., Nihira, K., Yamaguchi, T., Miki, Y., and Yoshida, K. (2007). Mol. Cell 25, 725738. [Shmueli 2007, PMID 17386256]
Downstream: DYRK2 inhibits (-) GLI3 by phosphorylation [Varjosalo 2008, PMID 18455992]
Downstream: DYRK2 inhibits (-) GLI2 by phosphorylation. Gli2 and Gli3 can be also phosphorylated by Dyrk2, a kinase inducing their proteasome-dependent degradation. [Varjosalo 2008, PMID 18794343]
Downstream: DYRK2 inhibits (-) GYS1 by phosphorylation [Skurat 2004, PMID 14593110]
Downstream: DYRK2 activates (+) H2B by phosphorylation, acting on H2BC11 [Becker 1998, PMID 9748265]
Interacts with: RAD54B (IP) [PMID 16189514]